A human gene variant entry

Variations
- mutations; OmimVar: 152760

Networks
- KISS1-GnRH-LH/FSH-E2 signaling (nt06323)

Diseases
- Hypogonadotropic hypogonadism (H00255)

The variant described above: GNRH1 mutation
KEGG variant 2796v1, Homo sapiens
Type: Loss of function
Gene: GNRH1  progonadoliberin-1 isoform 2 preproprotein

References
- Bouligand J et al. Isolated familial hypogonadotropic hypogonadism and a GNRH1 mutation. N Engl J Med 360:2742-8 (2009) PMID:19535795
